# The Endoplasmic Reticulum Retention Receptor (KDELR) Family (TC 9.B.191)

Transporter Classification Database family. Class 9: Incompletely Characterized Transport Systems; subclass 9.B: Putative transport proteins. Superfamily: Transporter-Opsin-G protein-coupled receptor (TOG) Superfamily. 12 transport systems.

9.B.191.1.1  Putative ER lumen protein-retaining receptor of 215 aas and 7 TMSs.
Example: ER lumen protein-retaining receptor of Chaetomium globosum [Fungi]
Protein: Q2GNP2 - ER lumen protein-retaining receptor - Chaetomium globosum (strain ATCC 6205 / CBS 148.51 / DSM 1962 / NBRC 6347 / NRRL 1970) (Soil fungus) - 6 TMS - Membrane / Multi-pass membrane protein

9.B.191.1.2  The ER-retrevial receptor of 217 aas and 7 TMSs, Ter1.
Example: Ter1 of Tetrahymena thermophila [Alveolata (ciliates)]
Protein: Q8T927 - ER-retrevial receptor Ter1p - Tetrahymena thermophila - 7 TMS

9.B.191.1.3  Uncharacterized protein of 262 aas and 8 TMSs
Example: UP of Aphanomyces astac [Stramenopiles]
Protein: W4H089 - Uncharacterized protein - Aphanomyces astaci - 8 TMS

9.B.191.1.4  ER retention receptor, ER_ret_rcpt.protein of 371 aas and 6 or 7 TM
Example: ER_ret_rcot of Toxoplasma gondii [Alveolata]
Protein: B9PY84 - Genomic DNA chromosome Ia - Toxoplasma gondii - 6 TMS

9.B.191.1.5  KDEL receptor, KDELR of 212 aas and 7 TMSs. Required for the retention of luminal endoplasmic reticulum resident proteins via vesicular recycling. This receptor recognizes the C-terminal K-D-E-L motif. COPI-coated transport intermediates, either in the form of round vesicles or as tubular processes, mediate retrograde traffic of the KDEL receptor-ligand complexes. Also required for normal vesicular traffic through the Golgi (Giannotta et al. 2015). Intra-Golgi transport as well as the known mechanisms for the retention of Golgi resident proteins and for the sorting and export of transmembrane cargo proteins have been reviewed (Lujan and Campelo 2021).
Example: KDELR of Homo sapiens [Animals]
Protein: KDELR1 (P24390) - ER lumen protein-retaining receptor 1 - Homo sapiens (Human) - 7 TMS - Cytoplasmic vesicle / Multi-pass membrane protein

9.B.191.1.6  Endoplasmic reticulum retention receptor of 287 aas and 6 TMSs
Example: ER retention receptor of Perkinsus marinus [Alveolata]
Protein: Pmar_PMAR008744 (C5L0W3) - Endoplasmic reticulum retention receptor, putative - Perkinsus marinus (strain ATCC 50983 / TXsc) - 6 TMS

9.B.191.1.7  Putative ER lumen protein retaining receptor protein of 391 aas.
Example: ER retention recptor of Eutypa lata (Grapevine dieback disease fungus) (Eutypa armeniacae) [Fungi]
Protein: M7SWU9 - Putative er lumen protein retaining receptor protein - Eutypa lata (strain UCR-EL1) (Grapevine dieback disease fungus) - 7 TMS

9.B.191.1.8  KDEL receptor of 212 aas and 7 TMSs. 84% identical to the human homologue (TC# 9.B.191.1.5). These receptors determine the specificity of the luminal ER protein retention system that are required for normal vesicular traffic through the Golgi as well as retreval from the Golgi back to the ER. Retrieval is possible via the pH-dependent recognition of a carboxyl-terminal Lys-Asp-Glu-Leu (KDEL) signal by the KDEL receptor. The crystal structures of the chicken KDEL receptor in the apo ER state and the KDEL-bound Golgi state have been solved (PDB# 6I6B; Bräuer et al. 2019). They show a transporter-like architecture similar to that observed for SWEET family members that undergoes conformational changes upon KDEL binding with a pH-dependent interaction network crucial for recognition of the carboxyl terminus of the KDEL signal in a target protein (Bräuer et al. 2019).
Example: KDELR of Gallus gallus (Chicken)
Protein: KDELR2 (Q5ZKX9) - ER lumen protein-retaining receptor 2 - Gallus gallus (Chicken) - 7 TMS - Endoplasmic reticulum membrane / Multi-pass membrane protein
Structures: 6I6B, 6I6H, 6I6J

9.B.191.1.9  Uncharacterized protein of 681 aas and 7 N-terminal TMSs as well as a long C-terminal hydrophilic domain that is homologous to the protein with TC# 1.H.3.3.2.
Example: UP of Perkinsus chesapeaki
Protein: KAF4675608.1 - hypothetical protein FOL47_007560 - Perkinsus chesapeaki - 5 TMS

9.B.191.1.10  ER lumen protein-retaining receptor, Erd-2.1, ERD-2.1 or Erd2.1, of 213 aas and 7 TMSs. It is required for the retention of luminal endoplasmic reticulum proteins and determines the specificity of the system. it is also required for normal vesicular trafficing through the Golgi. It is 67% identical to the human receptor with TC# 9.B.191.1.5. It catalyzes COPI-dependent Golgi-to-ER retrograde traffic. There seems to be an interaction between the vesicular acetylcholine transporter and ERD2 receptor.
Example: Erd-2.1 of Caenorhabditis elegans
Substrates: protein
Protein: erd-2.1 (P48583) - ER lumen protein-retaining receptor erd-2.1 - Caenorhabditis elegans - 7 TMS - Endoplasmic reticulum membrane / Multi-pass membrane protein

9.B.191.2.1  Uncharacterized protein of 204 aas and 7 TMSs.
Example: UP of Alteromonadales bacterium TW-7
Protein: A0Y0J1 - Putative inner membrane protein - Alteromonadales bacterium TW-7 - 7 TMS

9.B.191.2.2  Uncharacterized protein of 208 aas and 7 TMSs in a 1 + 2 + 2 + 2 TMS arrangement. This protein shows appreciable sequence similarity with the proteins with TC# 9.B.191.1.7 and 9.B.191.1.9 as well as high similarity with 1.B.191.2.1.
Example: UP of Pseudoalteromonas citrea
Protein: MBE0344742.1 - hypothetical protein PPEP_a2392 - Pseudoalteromonas peptidolytica F12-50-A1 - 7 TMS